Organism: Streptomycetaceae
Source: RegPrecise 3
Regulator type: Transcription factor
Regulation mode: repressor
Genomes: Streptomyces coelicolor A3(2) (13 genes); Streptomyces avermitilis MA-4680 (12 genes); Streptomyces griseus subsp. griseus NBRC 13350 (11 genes); Streptomyces scabiei 87.22 (12 genes)
Most common sites: AGTAACCGAACGATCGGTCGGG, CCCGACCGATCGTTCGGTTACT, GACGACCGAACAATCGGTAGGT, CCCAACCGACCATTCGTTCGGT, GCTAACCGAATGGTCGGTCGGG, CCCGACCGACCATTCGGTTAGC

Regulated gene orthologs, most conserved first:
- paaR (Transcriptional regulator of phenylacetic acid degradation, TetR family): 4 of 4 genomes (SCO3833, SAV_4360, SGR_3746, SCAB_45331)
- paaK (Phenylacetate-coenzyme A ligase (EC 6.2.1.30)): 4 of 4 genomes (SCO7469, SAV_1257, SGR_6814, SCAB_82261)
- paaA (Phenylacetate-CoA oxygenase, PaaA subunit): 4 of 4 genomes (SCO7471, SAV_4354, SGR_3741, SCAB_82281)
- paaB (Phenylacetate-CoA oxygenase, PaaB subunit): 4 of 4 genomes (SCO7472, SAV_4353, SGR_3740, SCAB_82291)
- paaC (Phenylacetate-CoA oxygenase, PaaC subunit): 4 of 4 genomes (SCO7473, SAV_4352, SGR_3739, SCAB_82301)
- paaD (Phenylacetate-CoA oxygenase, PaaD subunit): 4 of 4 genomes (SCO7474, SAV_4351, SGR_3738, SCAB_82311)
- paaE (Phenylacetate-CoA oxygenase, PaaE subunit): 4 of 4 genomes (SCO7475, SAV_4350, SGR_3737, SCAB_82321)
- paaZ (Aldehyde dehydrogenase (EC 1.2.1.3), PaaZ): 4 of 4 genomes (SCO3835, SAV_4358, SGR_3745, SCAB_45351)
- bkdA (Branched-chain alpha-keto acid dehydrogenase, E1 component, alpha subunit (EC 1.2.4.4)): 4 of 4 genomes (SCO3831, SAV_4362, SGR_3748, SCAB_45311)
- bkdB (Branched-chain alpha-keto acid dehydrogenase, E1 component, beta subunit (EC 1.2.4.4)): 4 of 4 genomes (SCO3830, SAV_4363, SGR_3749, SCAB_45301)
- bkdC (Dihydrolipoamide acyltransferase component of branched-chain alpha-keto acid dehydrogenase complex (EC 2.3.1.168)): 4 of 4 genomes (SCO3829, SAV_4364, SGR_3750, SCAB_45291)
- paaH (3-hydroxybutyryl-CoA dehydrogenase (EC 1.1.1.157)): 3 of 4 genomes (SCO3834, SAV_4359, SCAB_45341)
- paaI (Phenylacetic acid degradation protein PaaI, thioesterase): 1 of 4 genomes (SCO7470)

Regulog: PaaR - Streptomycetaceae
Biological process: Phenylacetic acid degradation
Effector: Phenylacetyl-CoA
Regulator family: TetR
